Organism: Mus musculus
Source: PhosphoSitePlus regulatory sites

Modified sites with a known effect (2):
- T719 phosphorylation: KLKLKRNtVDAISES | function: activity, inhibited | note: Negative regulation of flow-induced  Ca2+ entry | PMID 22518003
- S827 phosphorylation: HSSRRRGsISSGVSY | function: activity, inhibited | note: Negative regulation of flow-induced  Ca2+ entry | PMID 22518003

Protein: Pkd2 (polycystin 2, transient receptor potential cation channel)
Protein type: Channel, cation; Membrane protein, integral; Membrane protein, multi-pass
UniProt: O35245
